MNXR104250: Salmochelin s2 hydrolase

Reaction: Salmochelin-S2 (MNXM146229) + H2O (WATER) = Salmochelin-SX (MNXM146623) + salmochelin S1 (MNXM148507)
Not balanced or not checked.

The same reaction in each source database:
- BiGG SALCHS2H (Salmochelin s2 hydrolase): Salmochelin-S1 + Salmochelin-SX = H2O H2O + Salmochelin-S2
